Ortholog: polyphosphate glucokinase
KEGG ortholog K00886
Symbol: ppgK
EC: 2.7.1.63

Reactions catalysed:
* Polyphosphate + beta-D-Glucose <=> Polyphosphate + beta-D-Glucose 6-phosphate (R02187)
* Polyphosphate + alpha-D-Glucose <=> Polyphosphate + alpha-D-Glucose 6-phosphate (R02189)

Pathways:
* Glycolysis / Gluconeogenesis (map00010)
* Amino sugar and nucleotide sugar metabolism (map00520)
* Metabolic pathways (map01100)
* Biosynthesis of secondary metabolites (map01110)
* Microbial metabolism in diverse environments (map01120)
* Carbon metabolism (map01200)
* Biosynthesis of nucleotide sugars (map01250)

Modules:
* Glycolysis (Embden-Meyerhof pathway), glucose => pyruvate (M00001)
* UDP-Glc biosynthesis, Glc => UDP-Glc (M00549)

Functional classification:
* Enzymes > 2. Transferases > 2.7  Transferring phosphorus-containing groups > 2.7.1  Phosphotransferases with an alcohol group as acceptor > 2.7.1.63  polyphosphate---glucose phosphotransferase

Genes in model organisms:
* Mycobacterium tuberculosis H37Rv: ppgK

Cross-references:
* GO: 0047330

References:
* Hsieh PC et al. Cloning, expression, and characterization of polyphosphate glucokinase from Mycobacterium tuberculosis. J Biol Chem 271:4909-15 (1996) PMID:8617763
